MNXR196831: reaction in the MetaNetX namespace

Reaction: 6-[3-hydroxy-2-(3,5,7-trioxononanoyl)phenyl]-3,5-dioxohexanoate (MNXM1368581) + H(+) (MNXM1) + a holo acp domain within a [polyketide synthase] (MNXM3339) + H2O (WATER) = 9-hydroxy-3,5,7,11,13,15,17,19-octaoxohenicosanoyl-[acp] (MNXM147889)
Mass and charge balanced.
Compounds:
- 6-[3-hydroxy-2-(3,5,7-trioxononanoyl)phenyl]-3,5-dioxohexanoate (MNXM1368581; metacycM:CPD-19288), C21H21O9, charge -1, SMILES CCC(=O)CC(=O)CC(=O)CC(=O)C1=C(CC(=O)CC(=O)CC(=O)[O-])C=CC=C1O
- H(+) (MNXM1; mnx:PROTON), H, charge 1, SMILES [H+]
- a holo acp domain within a [polyketide synthase] (MNXM3339; metacycM:Polyketide-ACP-Proteins), C14H25N3O8PS*2, charge -1, SMILES [*]N[C@@H](COP(=O)([O-])OCC(C)(C)[C@@H](O)C(=O)NCCC(=O)NCCS)C([*])=O
- H2O (WATER; mnx:WATER), H2O, charge 0, SMILES [H]O[H]
- 9-hydroxy-3,5,7,11,13,15,17,19-octaoxohenicosanoyl-[acp] (MNXM147889; metacycM:CPD-15803), C35H49N3O18PS*2, charge -1, SMILES [*]N[C@@H](COP(=O)([O-])OCC(C)(C)[C@@H](O)C(=O)NCCC(=O)NCCSC(=O)CC(=O)CC(=O)CC(=O)CC(O)CC(=O)CC(=O)CC(=O)CC(=O)CC(=O)CC)C([*])=O
EC numbers: 4.2.1

The same reaction in each source database:
- MetaCyc RXN-14874: 9-hydroxy-3,5,7,11,13,15,17,19-octaoxohenicosanoyl-[acp] => 6-[3-hydroxy-2-(3,5,7-trioxononanoyl)phenyl]-3,5-dioxohexanoate + a holo acp domain within a [polyketide synthase] + H2O + H+
